Caption: Relationship between MAFLD and the GPR119/incretin axis. When GPR119 is activated by different ligands, it leads to an increase in cAMP and combines with PKA to secrete incretins. After further activating the corresponding receptor, it can improve the disease characteristics in MAFLD through the ERK1/2 signaling pathway. AC, adenylyl cyclase. cAMP, cyclic AMP. PKA, protein kinase A. ERK1/2, extracellular signal-regulated protein kinase 1 and 2
Paper: Targeting the GPR119/incretin axis: a promising new therapy for metabolic-associated fatty liver disease. Jianan Zhao, et al. Cell Mol Biol Lett. 2021;26:32. PMC8265056, F2
Pathway figure: Targeting the GPR119/incretin axis: a promising new therapy for metabolic-associated fatty liver disease
